vitisin A
Rattus norvegicus, Comparative Toxicogenomics Database, MeSH C412469

Interactions in context:
- vitisin A inhibits the reaction [[PDGFB protein binds to PDGFB protein] which results in increased phosphorylation of MAPK1 protein] (PMID 21871475)
- vitisin A inhibits the reaction [[PDGFB protein binds to PDGFB protein] which results in increased phosphorylation of MAPK3 protein] (PMID 21871475)
- vitisin A inhibits the reaction [[PDGFB protein binds to PDGFB protein] which results in increased phosphorylation of PDGFRB protein] (PMID 21871475)
- vitisin A inhibits the reaction [[PDGFB protein binds to PDGFB protein] which results in increased phosphorylation of PLCG1 protein] (PMID 21871475)
